# Alginic acid
KEGG drug group DG00028

## Class
* Gastrointestinal agent
* DG01975  Agents for peptic ulcer
* DG02008  Gastric mucosal protectant

## Members
* D02324  Alginic acid (NF)
* D03336  Sodium alginate (JAN/NF)  <JP>
* D08977  Potassium alginate (NF)

## Comment
* ATC code: A02BX13
